Organism: Arabidopsis thaliana
Source: AGRIS AtRegNet

Targets (5):
- 4CL1 (AT1G51680), 4-coumarate:CoA ligase 1: direct, Taylor-Teeples et al. 2014, PMID 25533953
- PHB (AT2G34710), Homeobox-leucine zipper family protein / lipid-binding START domain-containing protein: direct, Taylor-Teeples et al. 2014, PMID 25533953
- CYP98A3 (AT2G40890), cytochrome P450, family 98, subfamily A, polypeptide 3: direct, PMID 25533953
- HCT (AT5G48930), hydroxycinnamoyl-CoA shikimate/quinate hydroxycinnamoyl transferase: direct, Taylor-Teeples et al. 2014, PMID 25533953
- REV (AT5G60690), Homeobox-leucine zipper family protein / lipid-binding START domain-containing protein: direct, Taylor-Teeples et al. 2014, PMID 25533953

Regulon: NAC032 regulon
Regulator gene: AT1G77450, NAC domain containing protein 32
